Relations of Homo sapiens LECT2 in Comparative Toxicogenomics Database, through Pathway Commons
Pathway Commons computed the links between genes from records about chemicals. Many just mean that two genes share a chemical or a treatment in the cited papers.

LECT2 has its expression controlled by PPARA [PMID 19710929].
LECT2 is affected by 2,3,7,8-tetrachlorodibenzodioxine [PMID 22298810, 26377647]; aflatoxin B1 [PMID 27153756]; bis(2-ethylhexyl) phthalate [PMID 31163220]; cyclosporin A [PMID 27989131]; paracetamol [PMID 26690555]; pirinixic acid [PMID 19710929]; rotenone [PMID 29955902]; valproic acid [PMID 29154799].